sterigmatocystin biosynthetic gene cluster (FunBGCs FBGC00062)

Organism: Aspergillus nidulans FGSC4
Core enzymes: NR-PKS

Genes, in cluster order
- stcA (AAC49191.1; 2181 aa, -): polyketide synthase StcA
- stcB (AAC49192.1; 435 aa, +): cytochrome P450 monooxygenase StcB
- stcC (AAC49193.1; 311 aa, -): peroxidase StcC
- stcE (AAC49194.1; 260 aa, +): short-chain dehydrogenase/reductase StcE
- aflR (AAC49195.1; 433 aa, -): transcription factor AflR
- stcF (AAC49196.1; 506 aa, -): cytochrome P450 monooxygenase StcF
- stcI (AAC49197.1; 286 aa, +): esterase StcI
- stcJ (AAC49198.1; 1559 aa, -): fatty acid synthase subunit alpha StcJ
- stcK (AAC49199.1; 1914 aa, +): fatty acid synthase subunit beta StcK
- stcL (AAC49200.1; 500 aa, -): cytochrome P450 monooxygenase StcL
- stcO (AAC49201.1; 297 aa, -): short-chain dehydrogenase/reductase StcO
- stcQ (AAC49202.1; 274 aa, -): short-chain dehydrogenase/reductase StcQ
- stcS (AAC49203.1; 505 aa, -): cytochrome P450 monooxygenase StcS
- stcT (AAC49204.1; 215 aa, +): glutathione S-transferase StcT
- stcU (AAC49205.1; 264 aa, -): short-chain dehydrogenase/reductase StcU
- stcV (AAC49206.1; 387 aa, -): aldo-keto reductase StcV
- stcW (AAC49207.1; 488 aa, +): FAD-dependent monooxygenase StcW

References: PMID 8643646, PMID 7486998, doi:10.1073/pnas.93.4.1418